Vmn1r32 (MGI:MGI:2159451)
Organism: Mus musculus
Type: Gene Ontology causal activity model

Annotated activities:
- Vmn1r32 acts causally upstream of or within response to pheromone [sequence similarity: PMID 11802169]
- Vmn1r32 has pheromone binding [sequence similarity: PMID 11802169]
- Vmn1r32 has pheromone receptor activity [sequence similarity: PMID 11802169]
Other statements:
- Vmn1r32 (located in plasma membrane) [sequence similarity: PMID 11802169]